17 reactions in ModelSEED biochemistry, ordered through shared intermediates.

1. Isopentenyldiphosphate + Farnesyldiphosphate => PPi + Geranylgeranyl diphosphate
  trans,trans-Farnesyl-diphosphate:isopentenyl-diphosphate farnesyltranstransferase, rxn01486; EC 2.5.1.29
2. NADPH + H+ + Geranylgeranyl diphosphate => NADP + Dihydrogeranylgeranyl diphosphate
  dihydrogeranylgeranyl-diphosphate:NADP+ oxidoreductase, rxn14142; EC 1.3.1.-; dG'0 -14.7 +/- 0.5 kcal/mol (eQuilibrator)
3. NADPH + H+ + Dihydrogeranylgeranyl diphosphate => NADP + Tetrahydrogeranylgeranyl diphosphate
  tetrahydrogeranylgeranyl-diphosphate:NADP+ oxidoreductase, rxn14094; EC 1.3.1.-; dG'0 -14.7 +/- 0.5 kcal/mol (eQuilibrator)
4. NADPH + H+ + Tetrahydrogeranylgeranyl diphosphate => NADP + Phytyl diphosphate
  phytyl-diphosphate:NADP+ oxidoreductase, rxn14261; EC 1.3.1.-; dG'0 -14.7 +/- 0.5 kcal/mol (eQuilibrator)
5. H+ + 1-4-Dihydroxy-2-naphthoate + Phytyl diphosphate => CO2 + PPi + 3-phytyl-1,4-naphtoquinol
  RXN-7568.c, rxn24310; EC 2.5.1.-
6. S-Adenosyl-L-methionine + 3-phytyl-1,4-naphtoquinol <=> S-Adenosyl-homocysteine + H+ + Phytonadiol
  RXN-7569.c, rxn24312; EC 2.1.1.329
7. (nothing) => Chorismate
  unnamed reaction, rxn45134; EC 5.4.4.2
8. Chorismate <=> Isochorismate
  chorismate hydroxymutase, rxn01258; EC 5.4.4.2, 5.4.99.6; dG'0 0.2 +/- 0.1 kcal/mol (openTECR)
9. 2-Oxoglutarate + H+ + Isochorismate <=> CO2 + 2-Succinyl-5-enolpyruvyl-6-hydroxy-3-cyclohexene-1-carboxylate
  2-succinyl-5-enolpyruvyl-6-hydroxy-3-cyclohexene-1-carboxylate synthase, rxn11702; EC 2.2.1.9
10. 2-Succinyl-5-enolpyruvyl-6-hydroxy-3-cyclohexene-1-carboxylate => Pyruvate + SHCHC
  2-succinyl-6-hydroxy-2,4-cyclohexadiene-1-carboxylate synthase, rxn11703; EC 4.2.99.20
11. SHCHC => H2O + Succinylbenzoate
  (1R,6R)-6-hydroxy-2-succinylcyclohexa-2,4-diene-1-carboxylate hydrolyase (2-succinylbenzoate-forming), rxn02832; EC 4.2.1.113
12. ATP + CoA + Succinylbenzoate <=> PPi + AMP + Succinylbenzoyl-CoA
  O-Succinylbenzoate:CoA ligase (AMP-forming), rxn02831; EC 6.2.1.26; dG'0 -3.2 +/- 1.6 kcal/mol (dGPredictor)
13. H+ + Succinylbenzoyl-CoA => H2O + 1,4-Dihydroxy-2-naphthoyl-CoA
  4-(2-carboxyphenyl)-4-oxobutanoyl-CoA dehydratase (cyclizing), rxn05024; EC 4.1.3.36
14. H2O + 1,4-Dihydroxy-2-naphthoyl-CoA => CoA + H+ + 1-4-Dihydroxy-2-naphthoate
  1,4-dihydroxy-2-naphthoyl-CoA hydrolase, rxn05023; EC 3.1.2.28; dG'0 -6.9 +/- 0.4 kcal/mol (eQuilibrator)
15. 1-4-Dihydroxy-2-naphthoate + Acceptor <=> Donor-H2 + 1,4-diketo-2-naphthoate
  unnamed reaction, rxn42688
16. H+ + Phytyl diphosphate + 1,4-diketo-2-naphthoate => CO2 + PPi + Demethylphylloquinone
  unnamed reaction, rxn44318; EC 2.5.1.130
17. NADPH + H+ + Demethylphylloquinone <=> NADP + 3-phytyl-1,4-naphtoquinol
  quinone reductase, rxn36826; EC 1.6.5.12, 1.6.5.2

Name of this MetaCyc pathway: superpathway of phylloquinol biosynthesis
Classes: Quinol and Quinone Biosynthesis; Cofactor, Prosthetic Group, Electron Carrier, and Vitamin Biosynthesis
Contains: 2-carboxy-1,4-naphthoquinol biosynthesis; geranylgeranyl diphosphate biosynthesis; phylloquinol biosynthesis; phytyl diphosphate biosynthesis